Organism: Homo sapiens
Source: DEPOD

Protein substrates and sites (2):
- FYN (FYN proto-oncogene, Src family tyrosine kinase): Tyr-420 IEDNEyTARQG (in vitro); PMID 11983687
- BAK1 (BCL2 antagonist/killer 1): Tyr-108 TAENAyEYFTK (in vivo); PMID 20959805

Phosphatase: PTPN5 (protein tyrosine phosphatase non-receptor type 5)
